3,3',5-trichlorobenzidine
Rattus norvegicus, Comparative Toxicogenomics Database, MeSH C061844

Interactions in context:
- 3,3',5-trichlorobenzidine binds to and results in decreased activity of AHR protein (PMID 2555073)
